Participants:
- 7alpha,12alpha-dihydroxy-3-oxo-5beta-cholan-24-oate [7α,12α-dihydroxy-3-oxo-5β-cholan-24-oate]: CHEBI:87736; formula C24H37O5, charge -1; SMILES C[C@H](CCC(=O)[O-])[C@H]1CC[C@H]2[C@@H]3[C@H](O)C[C@@H]4CC(=O)CC[C@]4(C)[C@H]3C[C@H](O)[C@]12C
- NADH [NADH(2−)]: CHEBI:57945; formula C21H27N7O14P2, charge -2; SMILES NC(=O)C1=CN([C@@H]2O[C@H](COP(=O)([O-])OP(=O)([O-])OC[C@H]3O[C@@H](n4cnc5c(N)ncnc54)[C@H](O)[C@@H]3O)[C@@H](O)[C@H]2O)C=CC1
- H(+) [hydron]: CHEBI:15378; formula H, charge 1; SMILES [H+]
- isocholate [3β,7α,12α-trihydroxy-5β-cholan-24-oate]: CHEBI:87735; formula C24H39O5, charge -1; SMILES C[C@H](CCC(=O)[O-])[C@H]1CC[C@H]2[C@@H]3[C@H](O)C[C@@H]4C[C@@H](O)CC[C@]4(C)[C@H]3C[C@H](O)[C@]12C
- NAD(+) [NAD(1−)]: CHEBI:57540; formula C21H26N7O14P2, charge -1; SMILES NC(=O)c1ccc[n+]([C@@H]2O[C@H](COP(=O)([O-])OP(=O)([O-])OC[C@H]3O[C@@H](n4cnc5c(N)ncnc54)[C@H](O)[C@@H]3O)[C@@H](O)[C@H]2O)c1
Reaction SMILES (left to right): [H][C@@]12CC(=O)CC[C@]1(C)[C@@]1([H])C[C@H](O)[C@@]3(C)[C@@]([H])(CC[C@]3([H])[C@H](C)CCC(=O)[O-])[C@]1([H])[C@H](O)C2.NC(=O)C1=CN([C@@H]2O[C@H](COP(=O)([O-])OP(=O)([O-])OC[C@H]3O[C@@H](N4C=NC5=C4N=CN=C5N)[C@H](O)[C@@H]3O)[C@@H](O)[C@H]2O)C=CC1.[H+]>>[H][C@@]12C[C@@H](O)CC[C@]1(C)[C@@]1([H])C[C@H](O)[C@@]3(C)[C@@]([H])(CC[C@]3([H])[C@H](C)CCC(=O)[O-])[C@]1([H])[C@H](O)C2.NC(=O)C1=CC=C[N+]([C@@H]2O[C@H](COP(=O)([O-])OP(=O)([O-])OC[C@H]3O[C@@H](N4C=NC5=C4N=CN=C5N)[C@H](O)[C@@H]3O)[C@@H](O)[C@H]2O)=C1
Status: approved, chemically balanced.

Enzymes curated in Swiss-Prot (2 proteins, 1 organisms):
- Eggerthella lenta (strain ATCC 25559 / DSM 2243 / CCUG 17323 / JCM 9979 / KCTC 3265 / NCTC 11813 / VPI 0255 / 1899 B) (Eubacterium lentum): Elen_1325, 3beta-hydroxysteroid dehydrogenase 2 (C8WGQ3; physiological direction left-to-right; experimental; PMID:26192599); Elen_0198, 3beta-hydroxysteroid dehydrogenase 1 (C8WJW0; physiological direction left-to-right; experimental; PMID:26192599)

Literature: PMID:26192599

These participants make up RHEA:47512: 7alpha,12alpha-dihydroxy-3-oxo-5beta-cholan-24-oate + NADH + H(+) = isocholate + NAD(+)
